microRNA: hsa-miR-378j
Species: Homo sapiens
Database: miRTarBase
Content: experimentally tested microRNA to target interactions; genes are those of the organism named

Weak evidence from HITS-CLIP, PMID 19536157 (7):
CLMN, LCE1A, LMTK2, LSM10, NCKAP1L, SEPTIN4, STX6

Weak evidence from HITS-CLIP, PMID 23313552 (3):
- PTPDC1 (protein tyrosine phosphatase domain containing 1)
- RFWD3 (ring finger and WD repeat domain 3)
- SSR2 (signal sequence receptor subunit 2)

Weak evidence from HITS-CLIP, PMID 23824327 (9):
- ZNF621 (zinc finger protein 621)
- POFUT4 (protein O-fucosyltransferase 4)
- MYO18A (myosin XVIIIA)
- TNFRSF13C (TNF receptor superfamily member 13C)
- NME6 (NME/NM23 nucleoside diphosphate kinase 6)
- CCDC158 (coiled-coil domain containing 158)
- RGS5 (regulator of G protein signaling 5)
- THBS2 (thrombospondin 2)
- FAHD1 (FAH domain containing oxaloacetate decarboxylase 1)

Weak evidence from HITS-CLIP, PMID 28735896 (1):
SLC30A4

Weak evidence from PAR-CLIP, PMID 20371350 (2):
DNAJC10, IMPG1

Weak evidence from PAR-CLIP, PMID 21572407 (4):
PHLPP2 AFG2A ANG LAMTOR3

Weak evidence from PAR-CLIP, PMID 22012620 (6):
- CCDC140 (CCDC140 long non-coding RNA)
- TRIM71 (tripartite motif containing 71)
- AGTR2 (angiotensin II receptor type 2)
- FHDC1 (FH2 domain containing 1)
- TXK (TXK tyrosine kinase)
- DSN1 (DSN1 component of MIS12 kinetochore complex)

Weak evidence from PAR-CLIP, PMID 22100165 (4):
- CLCN6 (Cl-/H+ antiporter 6)
- IHH (Indian hedgehog signaling molecule)
- NDRG1 (N-myc downstream regulated 1)
- POFUT1 (protein O-fucosyltransferase 1)

Weak evidence from PAR-CLIP, PMID 23446348 (6):
MTRNR2L1, MTRNR2L4, MTRNR2L7, PRDX3, PRRX1, YOD1

Weak evidence from PAR-CLIP, PMID 23592263 (4):
- UBBP4 (ubiquitin B pseudogene 4)
- FOXQ1 (forkhead box Q1)
- ZNF609 (zinc finger protein 609)
- IGF2BP3 (insulin like growth factor 2 mRNA binding protein 3)

Weak evidence from PAR-CLIP, PMID 26701625 (2):
- AURKA (aurora kinase A)
- BAK1 (BCL2 antagonist/killer 1)

Weak evidence from PAR-CLIP, PMID 27292025 (4):
- WIPF2 (WAS/WASL interacting protein family member 2)
- PHB2 (prohibitin 2)
- TNPO2 (transportin 2)
- MTRNR2L11 (MT-RNR2 like 11 (pseudogene))
